IL2RG-JAK1 complex
Homo sapiens, CORUM

Two Janus family protein tyrosine kinases (PTKs), Jak1 and Jak3, were shown to associate with IL2RB and IL2RG, respectively, and their PTK activities are increased after IL-2 stimulation. It is likely that Jak3 has to be brought into proximity to Jak1 for its phosphorylation and activation and that this event is mediated by the ligand-induced heterodimerization of IL2RB and IL2RG chains. These findings suggest the obligatory role of Jak3 in Jak1 activation (PMID: 7568005).

Functions: cytokine receptor binding; protein phosphorylation; activation of Janus kinase activity; protein tyrosine kinase binding
Cell line: human NK-like cell line YT, NK3.3 cells, COS-7 cells transfected with human Jak3
Purification: coimmunoprecipitation
Reference: PMID 7973658

Subunits (2):
- IL2RG (interleukin 2 receptor subunit gamma): Cytokine receptor common subunit gamma
- JAK1 (Janus kinase 1): Tyrosine-protein kinase JAK1
